Operon: pstSCAB-phoU
Species: Escherichia coli K-12 MG1655
Database: RegulonDB 14.5
Location: 3906853-3911525, reverse strand
Promoter sequences: the transcription start is the capital letter

Genes in order:
1. pstS (b3728): phosphate ABC transporter periplasmic binding protein
2. pstC (b3727): phosphate ABC transporter membrane subunit PstC
3. pstA (b3726): phosphate ABC transporter membrane subunit PstA
4. pstB (b3725): phosphate ABC transporter ATP binding subunit
5. phoU (b3724): negative regulator of the pho regulon

Transcription units:
- pstS, from promoter pstSp (sigma70), start -43 from pstS, sequence tcataaaactgtcatattccttacatataactgtcacctgtttgtcctattttgcttctcGtagccaacaaacaatgcttt; activated by FNR, IHF, PhoB-phosphorylated; ends at a mapped terminator. Weak evidence, PMID 6365894, 23274360, 18820899.
- pstS, pstC, pstA, from promoter pstSp (sigma70), start -43 from pstS, sequence tcataaaactgtcatattccttacatataactgtcacctgtttgtcctattttgcttctcGtagccaacaaacaatgcttt; activated by FNR, IHF, PhoB-phosphorylated; ends at a mapped terminator. Weak evidence, PMID 2993631, 6365894.
- pstB, phoU, from promoter pstBp3 (sigma70), start -81 from pstB, sequence agaggggcgaggggaccgaccgagcgcctttttgactctgtacacggttaacactttgccGgatgcggcgtgaacgcctga. Unrated evidence, PMID 2993631.
- pstC, pstA, pstB, phoU, from promoter pstCp (sigma70), start -144 from pstC, sequence cggggctaaacaggcgaacgacctggattacgccagcctgccggatagtgtagttgaacaGgttcgcgctgcgtggaagac. Strong evidence, PMID 20963440.
- pstB, phoU, from promoter pstBp1 (sigma70), start -190 from pstB, sequence ttaccctgtgcgtactgctgctgaacattctggcgcgcgttgtttttgcgaagaataaacAcggttgatattgctgacacg. Strong evidence, PMID 20963440.
- phoU, from promoter phoUp (sigma70), start -87 from phoU, sequence ggctgcgcgttgttccgaccacacggcgtttatgtacctgggcgaattgattgagttcagCaacacggacgatctgttcac; activated by PhoB-phosphorylated. Unrated evidence, PMID 20963440, 23274360, 32385082.
- pstC, pstA, pstB, phoU, from promoter pstCp2 (sigma38), start -144 from pstC, sequence cggggctaaacaggcgaacgacctggattacgccagcctgccggatagtgtagttgaacaGgttcgcgctgcgtggaagac. Strong evidence, PMID 20963440.
- pstS, pstC, pstA, from promoter pstSp2 (sigma38), start -43 from pstS, sequence tcataaaactgtcatattccttacatataactgtcacctgtttgtcctattttgcttctcGtagccaacaaacaatgcttt; activated by PhoB-phosphorylated, IHF, FNR; ends at a mapped terminator. Weak evidence, PMID 2993631, 6365894.
- pstS, from promoter pstSp2 (sigma38), start -43 from pstS, sequence tcataaaactgtcatattccttacatataactgtcacctgtttgtcctattttgcttctcGtagccaacaaacaatgcttt; activated by PhoB-phosphorylated, IHF, FNR; ends at a mapped terminator. Weak evidence, PMID 6365894, 23274360, 18820899.
- pstS, pstC, pstA, pstB, phoU, from promoter pstSp2 (sigma38), start -43 from pstS, sequence tcataaaactgtcatattccttacatataactgtcacctgtttgtcctattttgcttctcGtagccaacaaacaatgcttt; activated by PhoB-phosphorylated, IHF, FNR. Strong evidence, PMID 12471449, 2993631, 3881386, 6365894, 8226621, 19018589, 18820899.
- pstB, phoU, from promoter pstBp2 (sigma38), start -190 from pstB, sequence ttaccctgtgcgtactgctgctgaacattctggcgcgcgttgtttttgcgaagaataaacAcggttgatattgctgacacg. Strong evidence, PMID 20963440.
- pstS, pstC, pstA, pstB, phoU, from promoter pstSp (sigma70), start -43 from pstS, sequence tcataaaactgtcatattccttacatataactgtcacctgtttgtcctattttgcttctcGtagccaacaaacaatgcttt; activated by FNR, IHF, PhoB-phosphorylated. Strong evidence, PMID 12471449, 2993631, 3881386, 6365894, 8226621, 19018589, 18820899.
